Organism: Escherichia coli K-12 MG1655
General function: protein secretion by the type II secretion system
Specific function: Involved in a type II secretion system (T2SS, formerly general secretion pathway, GSP) for the export of proteins.

Pathways:
Operon: General Secretory pathway (PW000992)

Gene Ontology:
Function: protein secretion by the type II secretion system; protein transporter activity; type II protein secretion system complex

Protein: Putative type II secretion system protein J (gspJ, b3331, UniProt P45761)